Reaction: 1,2-Diacyl-sn-glycerol(20:5(5Z,8Z,11Z,14Z,17Z)/20:5(5Z,8Z,11Z,14Z,17Z)) + Digalactosyl-diacylglycerol(14:0/16:0) = 1,2-Diacyl-3-O-galactosyl-sn-glycerol(14:0/16:0) + 1,2-Diacyl-3-O-galactosyl-sn-glycerol(20:5(5Z,8Z,11Z,14Z,17Z)/20:5(5Z,8Z,11Z,14Z,17Z))
Not balanced or not checked.
Compounds:
- 1,2-Diacyl-sn-glycerol(20:5(5Z,8Z,11Z,14Z,17Z)/20:5(5Z,8Z,11Z,14Z,17Z)) (MNXM1091561; biggM:12dgr205n3)
- Digalactosyl-diacylglycerol(14:0/16:0) (MNXM1092838; biggM:dgdg140160)
- 1,2-Diacyl-3-O-galactosyl-sn-glycerol(14:0/16:0) (MNXM1093362; biggM:mgdg140160)
- 1,2-Diacyl-3-O-galactosyl-sn-glycerol(20:5(5Z,8Z,11Z,14Z,17Z)/20:5(5Z,8Z,11Z,14Z,17Z)) (MNXM1093376; biggM:mgdg205n3)

The same reaction in each source database:
- BiGG: 1,2-Diacyl-sn-glycerol(20:5(5Z,8Z,11Z,14Z,17Z)/20:5(5Z,8Z,11Z,14Z,17Z)) + Digalactosyl-diacylglycerol(14:0/16:0) = 1,2-Diacyl-3-O-galactosyl-sn-glycerol(20:5(5Z,8Z,11Z,14Z,17Z)/20:5(5Z,8Z,11Z,14Z,17Z)) + 1,2-Diacyl-3-O-galactosyl-sn-glycerol(14:0/16:0)

Names: Galactolipid galactosyltransferase(14:0/16:0)

Source identifiers: BiGG GGGT_MYRS_PALM_1_c
MetaNetX MNXR157676
